A glycan

## Properties
* Mass: 1096 (Asn)
* Composition: (Gal)1 (GlcNAc)3 (Man)2 (Asn)1

The glycan described above: (Gal)1 (GlcNAc)3 (Man)2 (Asn)1
KEGG glycan G10990

## Cross-references
* CCSD
* GlyTouCan: G30131YB
* JCGGDB: JCGG-STR003872
